Curated chemical-gene interactions, Comparative Toxicogenomics Database (part 34 of 110)
Organism: Homo sapiens

- [NOG protein co-treated with Phenylmercuric Acetate co-treated with the compound co-treated with 4-(5-benzo(1,3)dioxol-5-yl-4-pyridin-2-yl-1H-imidazol-2-yl)benzamide] results in increased expression of FILIP1L mRNA (PMID 27188386)
- [NOG protein co-treated with Phenylmercuric Acetate co-treated with the compound co-treated with 4-(5-benzo(1,3)dioxol-5-yl-4-pyridin-2-yl-1H-imidazol-2-yl)benzamide] results in decreased expression of FIP1L1 mRNA (PMID 27188386)
- [NOG protein co-treated with entinostat co-treated with the compound co-treated with 4-(5-benzo(1,3)dioxol-5-yl-4-pyridin-2-yl-1H-imidazol-2-yl)benzamide] results in decreased expression of FJX1 mRNA (PMID 27188386)
- [NOG protein co-treated with p-Chloromercuribenzoic Acid co-treated with the compound co-treated with 4-(5-benzo(1,3)dioxol-5-yl-4-pyridin-2-yl-1H-imidazol-2-yl)benzamide] results in decreased expression of FJX1 mRNA (PMID 27188386)
- [NOG protein co-treated with Phenylmercuric Acetate co-treated with the compound co-treated with 4-(5-benzo(1,3)dioxol-5-yl-4-pyridin-2-yl-1H-imidazol-2-yl)benzamide] results in decreased expression of FJX1 mRNA (PMID 27188386)
- [NOG protein co-treated with trichostatin A co-treated with the compound co-treated with 4-(5-benzo(1,3)dioxol-5-yl-4-pyridin-2-yl-1H-imidazol-2-yl)benzamide] results in decreased expression of FJX1 mRNA (PMID 27188386)
- [NOG protein co-treated with Valproic Acid co-treated with the compound co-treated with 4-(5-benzo(1,3)dioxol-5-yl-4-pyridin-2-yl-1H-imidazol-2-yl)benzamide] results in decreased expression of FJX1 mRNA (PMID 27188386)
- [NOG protein co-treated with entinostat co-treated with the compound co-treated with 4-(5-benzo(1,3)dioxol-5-yl-4-pyridin-2-yl-1H-imidazol-2-yl)benzamide] results in increased expression of FKBP11 mRNA (PMID 27188386)
- [NOG protein co-treated with trichostatin A co-treated with the compound co-treated with 4-(5-benzo(1,3)dioxol-5-yl-4-pyridin-2-yl-1H-imidazol-2-yl)benzamide] results in increased expression of FKBP11 mRNA (PMID 27188386)
- [NOG protein co-treated with Vorinostat co-treated with the compound co-treated with 4-(5-benzo(1,3)dioxol-5-yl-4-pyridin-2-yl-1H-imidazol-2-yl)benzamide] results in increased expression of FKBP11 mRNA (PMID 27188386)
- [NOG protein co-treated with Phenylmercuric Acetate co-treated with the compound co-treated with 4-(5-benzo(1,3)dioxol-5-yl-4-pyridin-2-yl-1H-imidazol-2-yl)benzamide] results in increased expression of FKBP14 mRNA (PMID 27188386)
- [NOG protein co-treated with trichostatin A co-treated with the compound co-treated with 4-(5-benzo(1,3)dioxol-5-yl-4-pyridin-2-yl-1H-imidazol-2-yl)benzamide] results in increased expression of FKBP14 mRNA (PMID 27188386)
- [NOG protein co-treated with Valproic Acid co-treated with the compound co-treated with 4-(5-benzo(1,3)dioxol-5-yl-4-pyridin-2-yl-1H-imidazol-2-yl)benzamide] results in increased expression of FKBP14 mRNA (PMID 27188386)
- [NOG protein co-treated with Vorinostat co-treated with the compound co-treated with 4-(5-benzo(1,3)dioxol-5-yl-4-pyridin-2-yl-1H-imidazol-2-yl)benzamide] results in increased expression of FKBP14 mRNA (PMID 27188386)
- [NOG protein co-treated with Phenylmercuric Acetate co-treated with the compound co-treated with 4-(5-benzo(1,3)dioxol-5-yl-4-pyridin-2-yl-1H-imidazol-2-yl)benzamide] results in decreased expression of FKBP1B mRNA (PMID 27188386)
- [NOG protein co-treated with entinostat co-treated with the compound co-treated with 4-(5-benzo(1,3)dioxol-5-yl-4-pyridin-2-yl-1H-imidazol-2-yl)benzamide] results in increased expression of FKBP5 mRNA (PMID 27188386)
- [NOG protein co-treated with mercuric bromide co-treated with the compound co-treated with 4-(5-benzo(1,3)dioxol-5-yl-4-pyridin-2-yl-1H-imidazol-2-yl)benzamide] results in decreased expression of FKBP5 mRNA (PMID 27188386)
- [NOG protein co-treated with Phenylmercuric Acetate co-treated with the compound co-treated with 4-(5-benzo(1,3)dioxol-5-yl-4-pyridin-2-yl-1H-imidazol-2-yl)benzamide] results in decreased expression of FKBP5 mRNA (PMID 27188386)
- [NOG protein co-treated with Phenylmercuric Acetate co-treated with the compound co-treated with 4-(5-benzo(1,3)dioxol-5-yl-4-pyridin-2-yl-1H-imidazol-2-yl)benzamide] results in decreased expression of FLCN mRNA (PMID 27188386)
- [NOG protein co-treated with Thimerosal co-treated with the compound co-treated with 4-(5-benzo(1,3)dioxol-5-yl-4-pyridin-2-yl-1H-imidazol-2-yl)benzamide] results in increased expression of FLCN mRNA (PMID 27188386)
- [NOG protein co-treated with mercuric bromide co-treated with the compound co-treated with 4-(5-benzo(1,3)dioxol-5-yl-4-pyridin-2-yl-1H-imidazol-2-yl)benzamide] results in increased expression of FLI1 mRNA (PMID 27188386)
- [NOG protein co-treated with Phenylmercuric Acetate co-treated with the compound co-treated with 4-(5-benzo(1,3)dioxol-5-yl-4-pyridin-2-yl-1H-imidazol-2-yl)benzamide] results in increased expression of FLI1 mRNA (PMID 27188386)
- [NOG protein co-treated with Phenylmercuric Acetate co-treated with the compound co-treated with 4-(5-benzo(1,3)dioxol-5-yl-4-pyridin-2-yl-1H-imidazol-2-yl)benzamide] results in increased expression of FLNA mRNA (PMID 27188386)
- [NOG protein co-treated with entinostat co-treated with the compound co-treated with 4-(5-benzo(1,3)dioxol-5-yl-4-pyridin-2-yl-1H-imidazol-2-yl)benzamide] results in increased expression of FLNB mRNA (PMID 27188386)
- [NOG protein co-treated with mercuric bromide co-treated with the compound co-treated with 4-(5-benzo(1,3)dioxol-5-yl-4-pyridin-2-yl-1H-imidazol-2-yl)benzamide] results in increased expression of FLNB mRNA (PMID 27188386)
- [NOG protein co-treated with Phenylmercuric Acetate co-treated with the compound co-treated with 4-(5-benzo(1,3)dioxol-5-yl-4-pyridin-2-yl-1H-imidazol-2-yl)benzamide] results in increased expression of FLNB mRNA (PMID 27188386)
- [NOG protein co-treated with trichostatin A co-treated with the compound co-treated with 4-(5-benzo(1,3)dioxol-5-yl-4-pyridin-2-yl-1H-imidazol-2-yl)benzamide] results in increased expression of FLNB mRNA (PMID 27188386)
- [NOG protein co-treated with Valproic Acid co-treated with the compound co-treated with 4-(5-benzo(1,3)dioxol-5-yl-4-pyridin-2-yl-1H-imidazol-2-yl)benzamide] results in increased expression of FLNB mRNA (PMID 27188386)
- [NOG protein co-treated with Phenylmercuric Acetate co-treated with the compound co-treated with 4-(5-benzo(1,3)dioxol-5-yl-4-pyridin-2-yl-1H-imidazol-2-yl)benzamide] results in increased expression of FLNC mRNA (PMID 27188386)
- [NOG protein co-treated with Valproic Acid co-treated with the compound co-treated with 4-(5-benzo(1,3)dioxol-5-yl-4-pyridin-2-yl-1H-imidazol-2-yl)benzamide] results in decreased expression of FLOT2 mRNA (PMID 27188386)
- [NOG protein co-treated with trichostatin A co-treated with the compound co-treated with 4-(5-benzo(1,3)dioxol-5-yl-4-pyridin-2-yl-1H-imidazol-2-yl)benzamide] results in increased expression of FLRT1 mRNA (PMID 27188386)
- [NOG protein co-treated with entinostat co-treated with the compound co-treated with 4-(5-benzo(1,3)dioxol-5-yl-4-pyridin-2-yl-1H-imidazol-2-yl)benzamide] results in decreased expression of FLRT2 mRNA (PMID 27188386)
- [NOG protein co-treated with Panobinostat co-treated with the compound co-treated with 4-(5-benzo(1,3)dioxol-5-yl-4-pyridin-2-yl-1H-imidazol-2-yl)benzamide] results in decreased expression of FLRT2 mRNA (PMID 27188386)
- [NOG protein co-treated with Phenylmercuric Acetate co-treated with the compound co-treated with 4-(5-benzo(1,3)dioxol-5-yl-4-pyridin-2-yl-1H-imidazol-2-yl)benzamide] results in increased expression of FLRT2 mRNA (PMID 27188386)
- [NOG protein co-treated with trichostatin A co-treated with the compound co-treated with 4-(5-benzo(1,3)dioxol-5-yl-4-pyridin-2-yl-1H-imidazol-2-yl)benzamide] results in decreased expression of FLRT2 mRNA (PMID 27188386)
- [NOG protein co-treated with Valproic Acid co-treated with the compound co-treated with 4-(5-benzo(1,3)dioxol-5-yl-4-pyridin-2-yl-1H-imidazol-2-yl)benzamide] results in decreased expression of FLRT2 mRNA (PMID 27188386)
- [NOG protein co-treated with belinostat co-treated with the compound co-treated with 4-(5-benzo(1,3)dioxol-5-yl-4-pyridin-2-yl-1H-imidazol-2-yl)benzamide] results in increased expression of FLT1 mRNA (PMID 27188386)
- [NOG protein co-treated with entinostat co-treated with the compound co-treated with 4-(5-benzo(1,3)dioxol-5-yl-4-pyridin-2-yl-1H-imidazol-2-yl)benzamide] results in increased expression of FLT1 mRNA (PMID 27188386)
- [NOG protein co-treated with mercuric bromide co-treated with the compound co-treated with 4-(5-benzo(1,3)dioxol-5-yl-4-pyridin-2-yl-1H-imidazol-2-yl)benzamide] results in increased expression of FLT1 mRNA (PMID 27188386)
- [NOG protein co-treated with Panobinostat co-treated with the compound co-treated with 4-(5-benzo(1,3)dioxol-5-yl-4-pyridin-2-yl-1H-imidazol-2-yl)benzamide] results in increased expression of FLT1 mRNA (PMID 27188386)
- [NOG protein co-treated with Phenylmercuric Acetate co-treated with the compound co-treated with 4-(5-benzo(1,3)dioxol-5-yl-4-pyridin-2-yl-1H-imidazol-2-yl)benzamide] results in increased expression of FLT1 mRNA (PMID 27188386)
- [NOG protein co-treated with trichostatin A co-treated with the compound co-treated with 4-(5-benzo(1,3)dioxol-5-yl-4-pyridin-2-yl-1H-imidazol-2-yl)benzamide] results in increased expression of FLT1 mRNA (PMID 27188386)
- [NOG protein co-treated with Valproic Acid co-treated with the compound co-treated with 4-(5-benzo(1,3)dioxol-5-yl-4-pyridin-2-yl-1H-imidazol-2-yl)benzamide] results in increased expression of FLT1 mRNA (PMID 27188386)
- [NOG protein co-treated with Vorinostat co-treated with the compound co-treated with 4-(5-benzo(1,3)dioxol-5-yl-4-pyridin-2-yl-1H-imidazol-2-yl)benzamide] results in increased expression of FLT1 mRNA (PMID 27188386)
- [NOG protein co-treated with Phenylmercuric Acetate co-treated with the compound co-treated with 4-(5-benzo(1,3)dioxol-5-yl-4-pyridin-2-yl-1H-imidazol-2-yl)benzamide] results in decreased expression of FLVCR1-DT mRNA (PMID 27188386)
- [NOG protein co-treated with Vorinostat co-treated with the compound co-treated with 4-(5-benzo(1,3)dioxol-5-yl-4-pyridin-2-yl-1H-imidazol-2-yl)benzamide] results in increased expression of FLVCR2 mRNA (PMID 27188386)
- [NOG protein co-treated with trichostatin A co-treated with the compound co-treated with 4-(5-benzo(1,3)dioxol-5-yl-4-pyridin-2-yl-1H-imidazol-2-yl)benzamide] results in decreased expression of FMC1 mRNA (PMID 27188386)
- [NOG protein co-treated with trichostatin A co-treated with the compound co-treated with 4-(5-benzo(1,3)dioxol-5-yl-4-pyridin-2-yl-1H-imidazol-2-yl)benzamide] results in decreased expression of FMN2 mRNA (PMID 27188386)
- [NOG protein co-treated with Vorinostat co-treated with the compound co-treated with 4-(5-benzo(1,3)dioxol-5-yl-4-pyridin-2-yl-1H-imidazol-2-yl)benzamide] results in decreased expression of FMN2 mRNA (PMID 27188386)
- [NOG protein co-treated with trichostatin A co-treated with the compound co-treated with 4-(5-benzo(1,3)dioxol-5-yl-4-pyridin-2-yl-1H-imidazol-2-yl)benzamide] results in decreased expression of FMNL2 mRNA (PMID 27188386)
- [NOG protein co-treated with trichostatin A co-treated with the compound co-treated with 4-(5-benzo(1,3)dioxol-5-yl-4-pyridin-2-yl-1H-imidazol-2-yl)benzamide] results in increased expression of FMO1 mRNA (PMID 27188386)
- [NOG protein co-treated with Valproic Acid co-treated with the compound co-treated with 4-(5-benzo(1,3)dioxol-5-yl-4-pyridin-2-yl-1H-imidazol-2-yl)benzamide] results in increased expression of FMO1 mRNA (PMID 27188386)
- [NOG protein co-treated with Valproic Acid co-treated with the compound co-treated with 4-(5-benzo(1,3)dioxol-5-yl-4-pyridin-2-yl-1H-imidazol-2-yl)benzamide] results in increased expression of FMOD mRNA (PMID 27188386)
- [NOG protein co-treated with mercuric bromide co-treated with the compound co-treated with 4-(5-benzo(1,3)dioxol-5-yl-4-pyridin-2-yl-1H-imidazol-2-yl)benzamide] results in increased expression of FN1 mRNA (PMID 27188386)
- [NOG protein co-treated with methylmercuric chloride co-treated with the compound co-treated with 4-(5-benzo(1,3)dioxol-5-yl-4-pyridin-2-yl-1H-imidazol-2-yl)benzamide] results in increased expression of FN1 mRNA (PMID 27188386)
- [NOG protein co-treated with Phenylmercuric Acetate co-treated with the compound co-treated with 4-(5-benzo(1,3)dioxol-5-yl-4-pyridin-2-yl-1H-imidazol-2-yl)benzamide] results in increased expression of FN1 mRNA (PMID 27188386)
- [NOG protein co-treated with trichostatin A co-treated with the compound co-treated with 4-(5-benzo(1,3)dioxol-5-yl-4-pyridin-2-yl-1H-imidazol-2-yl)benzamide] results in increased expression of FN1 mRNA (PMID 27188386)
- [NOG protein co-treated with Valproic Acid co-treated with the compound co-treated with 4-(5-benzo(1,3)dioxol-5-yl-4-pyridin-2-yl-1H-imidazol-2-yl)benzamide] results in increased expression of FN1 mRNA (PMID 27188386)
- [NOG protein co-treated with Phenylmercuric Acetate co-treated with the compound co-treated with 4-(5-benzo(1,3)dioxol-5-yl-4-pyridin-2-yl-1H-imidazol-2-yl)benzamide] results in increased expression of FNBP1 mRNA (PMID 27188386)
- [NOG protein co-treated with entinostat co-treated with the compound co-treated with 4-(5-benzo(1,3)dioxol-5-yl-4-pyridin-2-yl-1H-imidazol-2-yl)benzamide] results in increased expression of FNDC1 mRNA (PMID 27188386)
- [NOG protein co-treated with Phenylmercuric Acetate co-treated with the compound co-treated with 4-(5-benzo(1,3)dioxol-5-yl-4-pyridin-2-yl-1H-imidazol-2-yl)benzamide] results in increased expression of FNDC1 mRNA (PMID 27188386)
- [NOG protein co-treated with Valproic Acid co-treated with the compound co-treated with 4-(5-benzo(1,3)dioxol-5-yl-4-pyridin-2-yl-1H-imidazol-2-yl)benzamide] results in increased expression of FNDC1 mRNA (PMID 27188386)
- [NOG protein co-treated with Phenylmercuric Acetate co-treated with the compound co-treated with 4-(5-benzo(1,3)dioxol-5-yl-4-pyridin-2-yl-1H-imidazol-2-yl)benzamide] results in decreased expression of FNDC11 mRNA (PMID 27188386)
- [NOG protein co-treated with Valproic Acid co-treated with the compound co-treated with 4-(5-benzo(1,3)dioxol-5-yl-4-pyridin-2-yl-1H-imidazol-2-yl)benzamide] results in decreased expression of FNDC11 mRNA (PMID 27188386)
- [NOG protein co-treated with trichostatin A co-treated with the compound co-treated with 4-(5-benzo(1,3)dioxol-5-yl-4-pyridin-2-yl-1H-imidazol-2-yl)benzamide] results in decreased expression of FNDC3A mRNA (PMID 27188386)
- [NOG protein co-treated with Valproic Acid co-treated with the compound co-treated with 4-(5-benzo(1,3)dioxol-5-yl-4-pyridin-2-yl-1H-imidazol-2-yl)benzamide] results in decreased expression of FNDC3A mRNA (PMID 27188386)
- [NOG protein co-treated with mercuric bromide co-treated with the compound co-treated with 4-(5-benzo(1,3)dioxol-5-yl-4-pyridin-2-yl-1H-imidazol-2-yl)benzamide] results in decreased expression of FNDC4 mRNA (PMID 27188386)
- [NOG protein co-treated with mercuric bromide co-treated with the compound co-treated with 4-(5-benzo(1,3)dioxol-5-yl-4-pyridin-2-yl-1H-imidazol-2-yl)benzamide] results in decreased expression of FNDC5 mRNA (PMID 27188386)
- [NOG protein co-treated with Panobinostat co-treated with the compound co-treated with 4-(5-benzo(1,3)dioxol-5-yl-4-pyridin-2-yl-1H-imidazol-2-yl)benzamide] results in decreased expression of FNDC5 mRNA (PMID 27188386)
- [NOG protein co-treated with Phenylmercuric Acetate co-treated with the compound co-treated with 4-(5-benzo(1,3)dioxol-5-yl-4-pyridin-2-yl-1H-imidazol-2-yl)benzamide] results in decreased expression of FNDC5 mRNA (PMID 27188386)
- [NOG protein co-treated with trichostatin A co-treated with the compound co-treated with 4-(5-benzo(1,3)dioxol-5-yl-4-pyridin-2-yl-1H-imidazol-2-yl)benzamide] results in decreased expression of FNDC5 mRNA (PMID 27188386)
- [NOG protein co-treated with Valproic Acid co-treated with the compound co-treated with 4-(5-benzo(1,3)dioxol-5-yl-4-pyridin-2-yl-1H-imidazol-2-yl)benzamide] results in decreased expression of FNDC5 mRNA (PMID 27188386)
- [NOG protein co-treated with Vorinostat co-treated with the compound co-treated with 4-(5-benzo(1,3)dioxol-5-yl-4-pyridin-2-yl-1H-imidazol-2-yl)benzamide] results in decreased expression of FNDC5 mRNA (PMID 27188386)
- [NOG protein co-treated with Phenylmercuric Acetate co-treated with the compound co-treated with 4-(5-benzo(1,3)dioxol-5-yl-4-pyridin-2-yl-1H-imidazol-2-yl)benzamide] results in increased expression of FNIP1 mRNA (PMID 27188386)
- [NOG protein co-treated with trichostatin A co-treated with the compound co-treated with 4-(5-benzo(1,3)dioxol-5-yl-4-pyridin-2-yl-1H-imidazol-2-yl)benzamide] results in increased expression of FNIP2 mRNA (PMID 27188386)
- [NOG protein co-treated with Valproic Acid co-treated with the compound co-treated with 4-(5-benzo(1,3)dioxol-5-yl-4-pyridin-2-yl-1H-imidazol-2-yl)benzamide] results in increased expression of FNIP2 mRNA (PMID 27188386)
- [NOG protein co-treated with Valproic Acid co-treated with the compound co-treated with 4-(5-benzo(1,3)dioxol-5-yl-4-pyridin-2-yl-1H-imidazol-2-yl)benzamide] results in increased expression of FOLR1 mRNA (PMID 27188386)
- [NOG protein co-treated with p-Chloromercuribenzoic Acid co-treated with the compound co-treated with 4-(5-benzo(1,3)dioxol-5-yl-4-pyridin-2-yl-1H-imidazol-2-yl)benzamide] results in increased expression of FOS mRNA (PMID 27188386)
- [NOG protein co-treated with entinostat co-treated with the compound co-treated with 4-(5-benzo(1,3)dioxol-5-yl-4-pyridin-2-yl-1H-imidazol-2-yl)benzamide] results in increased expression of FOSL1 mRNA (PMID 27188386)
- [NOG protein co-treated with mercuric bromide co-treated with the compound co-treated with 4-(5-benzo(1,3)dioxol-5-yl-4-pyridin-2-yl-1H-imidazol-2-yl)benzamide] results in increased expression of FOSL1 mRNA (PMID 27188386)
- [NOG protein co-treated with p-Chloromercuribenzoic Acid co-treated with the compound co-treated with 4-(5-benzo(1,3)dioxol-5-yl-4-pyridin-2-yl-1H-imidazol-2-yl)benzamide] results in increased expression of FOSL1 mRNA (PMID 27188386)
- [NOG protein co-treated with Phenylmercuric Acetate co-treated with the compound co-treated with 4-(5-benzo(1,3)dioxol-5-yl-4-pyridin-2-yl-1H-imidazol-2-yl)benzamide] results in increased expression of FOSL1 mRNA (PMID 27188386)
- [NOG protein co-treated with mercuric bromide co-treated with the compound co-treated with 4-(5-benzo(1,3)dioxol-5-yl-4-pyridin-2-yl-1H-imidazol-2-yl)benzamide] results in increased expression of FOSL2 mRNA (PMID 27188386)
- [NOG protein co-treated with p-Chloromercuribenzoic Acid co-treated with the compound co-treated with 4-(5-benzo(1,3)dioxol-5-yl-4-pyridin-2-yl-1H-imidazol-2-yl)benzamide] results in increased expression of FOSL2 mRNA (PMID 27188386)
- [NOG protein co-treated with Phenylmercuric Acetate co-treated with the compound co-treated with 4-(5-benzo(1,3)dioxol-5-yl-4-pyridin-2-yl-1H-imidazol-2-yl)benzamide] results in increased expression of FOSL2 mRNA (PMID 27188386)
- [NOG protein co-treated with Vorinostat co-treated with the compound co-treated with 4-(5-benzo(1,3)dioxol-5-yl-4-pyridin-2-yl-1H-imidazol-2-yl)benzamide] results in decreased expression of FOSL2 mRNA (PMID 27188386)
- [NOG protein co-treated with Phenylmercuric Acetate co-treated with the compound co-treated with 4-(5-benzo(1,3)dioxol-5-yl-4-pyridin-2-yl-1H-imidazol-2-yl)benzamide] results in increased expression of FOXA2 mRNA (PMID 27188386)
- [NOG protein co-treated with mercuric bromide co-treated with the compound co-treated with 4-(5-benzo(1,3)dioxol-5-yl-4-pyridin-2-yl-1H-imidazol-2-yl)benzamide] results in increased expression of FOXC1 mRNA (PMID 27188386)
- [NOG protein co-treated with Panobinostat co-treated with the compound co-treated with 4-(5-benzo(1,3)dioxol-5-yl-4-pyridin-2-yl-1H-imidazol-2-yl)benzamide] results in increased expression of FOXC1 mRNA (PMID 27188386)
- [NOG protein co-treated with p-Chloromercuribenzoic Acid co-treated with the compound co-treated with 4-(5-benzo(1,3)dioxol-5-yl-4-pyridin-2-yl-1H-imidazol-2-yl)benzamide] results in increased expression of FOXC1 mRNA (PMID 27188386)
- [NOG protein co-treated with trichostatin A co-treated with the compound co-treated with 4-(5-benzo(1,3)dioxol-5-yl-4-pyridin-2-yl-1H-imidazol-2-yl)benzamide] results in increased expression of FOXC1 mRNA (PMID 27188386)
- [NOG protein co-treated with Valproic Acid co-treated with the compound co-treated with 4-(5-benzo(1,3)dioxol-5-yl-4-pyridin-2-yl-1H-imidazol-2-yl)benzamide] results in increased expression of FOXC1 mRNA (PMID 27188386)
- [NOG protein co-treated with Vorinostat co-treated with the compound co-treated with 4-(5-benzo(1,3)dioxol-5-yl-4-pyridin-2-yl-1H-imidazol-2-yl)benzamide] results in increased expression of FOXC1 mRNA (PMID 27188386)
- [NOG protein co-treated with mercuric bromide co-treated with the compound co-treated with 4-(5-benzo(1,3)dioxol-5-yl-4-pyridin-2-yl-1H-imidazol-2-yl)benzamide] results in increased expression of FOXC2 mRNA (PMID 27188386)
- [NOG protein co-treated with Panobinostat co-treated with the compound co-treated with 4-(5-benzo(1,3)dioxol-5-yl-4-pyridin-2-yl-1H-imidazol-2-yl)benzamide] results in increased expression of FOXC2 mRNA (PMID 27188386)
- [NOG protein co-treated with Phenylmercuric Acetate co-treated with the compound co-treated with 4-(5-benzo(1,3)dioxol-5-yl-4-pyridin-2-yl-1H-imidazol-2-yl)benzamide] results in increased expression of FOXC2 mRNA (PMID 27188386)
- [NOG protein co-treated with trichostatin A co-treated with the compound co-treated with 4-(5-benzo(1,3)dioxol-5-yl-4-pyridin-2-yl-1H-imidazol-2-yl)benzamide] results in increased expression of FOXC2 mRNA (PMID 27188386)
- [NOG protein co-treated with belinostat co-treated with the compound co-treated with 4-(5-benzo(1,3)dioxol-5-yl-4-pyridin-2-yl-1H-imidazol-2-yl)benzamide] results in increased expression of FOXD3 mRNA (PMID 27188386)
- [NOG protein co-treated with entinostat co-treated with the compound co-treated with 4-(5-benzo(1,3)dioxol-5-yl-4-pyridin-2-yl-1H-imidazol-2-yl)benzamide] results in increased expression of FOXD3 mRNA (PMID 27188386)
- [NOG protein co-treated with Panobinostat co-treated with the compound co-treated with 4-(5-benzo(1,3)dioxol-5-yl-4-pyridin-2-yl-1H-imidazol-2-yl)benzamide] results in increased expression of FOXD3 mRNA (PMID 27188386)
- [NOG protein co-treated with trichostatin A co-treated with the compound co-treated with 4-(5-benzo(1,3)dioxol-5-yl-4-pyridin-2-yl-1H-imidazol-2-yl)benzamide] results in increased expression of FOXD3 mRNA (PMID 27188386)
- [NOG protein co-treated with Valproic Acid co-treated with the compound co-treated with 4-(5-benzo(1,3)dioxol-5-yl-4-pyridin-2-yl-1H-imidazol-2-yl)benzamide] results in increased expression of FOXD3 mRNA (PMID 27188386)
- [NOG protein co-treated with Vorinostat co-treated with the compound co-treated with 4-(5-benzo(1,3)dioxol-5-yl-4-pyridin-2-yl-1H-imidazol-2-yl)benzamide] results in increased expression of FOXD3 mRNA (PMID 27188386)
- [NOG protein co-treated with Phenylmercuric Acetate co-treated with the compound co-treated with 4-(5-benzo(1,3)dioxol-5-yl-4-pyridin-2-yl-1H-imidazol-2-yl)benzamide] results in decreased expression of FOXG1 mRNA (PMID 27188386)
- [NOG protein co-treated with Valproic Acid co-treated with the compound co-treated with 4-(5-benzo(1,3)dioxol-5-yl-4-pyridin-2-yl-1H-imidazol-2-yl)benzamide] results in decreased expression of FOXG1 mRNA (PMID 27188386)
- [NOG protein co-treated with belinostat co-treated with the compound co-treated with 4-(5-benzo(1,3)dioxol-5-yl-4-pyridin-2-yl-1H-imidazol-2-yl)benzamide] results in increased expression of FOXH1 mRNA (PMID 27188386)
- [NOG protein co-treated with entinostat co-treated with the compound co-treated with 4-(5-benzo(1,3)dioxol-5-yl-4-pyridin-2-yl-1H-imidazol-2-yl)benzamide] results in increased expression of FOXH1 mRNA (PMID 27188386)
- [NOG protein co-treated with Panobinostat co-treated with the compound co-treated with 4-(5-benzo(1,3)dioxol-5-yl-4-pyridin-2-yl-1H-imidazol-2-yl)benzamide] results in increased expression of FOXH1 mRNA (PMID 27188386)
- [NOG protein co-treated with Phenylmercuric Acetate co-treated with the compound co-treated with 4-(5-benzo(1,3)dioxol-5-yl-4-pyridin-2-yl-1H-imidazol-2-yl)benzamide] results in decreased expression of FOXH1 mRNA (PMID 27188386)
- [NOG protein co-treated with trichostatin A co-treated with the compound co-treated with 4-(5-benzo(1,3)dioxol-5-yl-4-pyridin-2-yl-1H-imidazol-2-yl)benzamide] results in increased expression of FOXH1 mRNA (PMID 27188386)
- [NOG protein co-treated with entinostat co-treated with the compound co-treated with 4-(5-benzo(1,3)dioxol-5-yl-4-pyridin-2-yl-1H-imidazol-2-yl)benzamide] results in increased expression of FOXJ1 mRNA (PMID 27188386)
- [NOG protein co-treated with trichostatin A co-treated with the compound co-treated with 4-(5-benzo(1,3)dioxol-5-yl-4-pyridin-2-yl-1H-imidazol-2-yl)benzamide] results in decreased expression of FOXK1 mRNA (PMID 27188386)
- [NOG protein co-treated with Valproic Acid co-treated with the compound co-treated with 4-(5-benzo(1,3)dioxol-5-yl-4-pyridin-2-yl-1H-imidazol-2-yl)benzamide] results in decreased expression of FOXK1 mRNA (PMID 27188386)
- [NOG protein co-treated with mercuric bromide co-treated with the compound co-treated with 4-(5-benzo(1,3)dioxol-5-yl-4-pyridin-2-yl-1H-imidazol-2-yl)benzamide] results in increased expression of FOXL2 mRNA (PMID 27188386)
- [NOG protein co-treated with Phenylmercuric Acetate co-treated with the compound co-treated with 4-(5-benzo(1,3)dioxol-5-yl-4-pyridin-2-yl-1H-imidazol-2-yl)benzamide] results in increased expression of FOXL2 mRNA (PMID 27188386)
- benzyloxycarbonylleucyl-leucyl-leucine aldehyde inhibits the reaction [the compound results in decreased expression of FOXO1 protein] (PMID 25065674)
- the compound inhibits the reaction [caryophyllene affects the localization of FOXO1 protein] (PMID 27234712)
- the compound inhibits the reaction [Resveratrol affects the localization of FOXO1 protein] (PMID 25065674)
- the compound inhibits the reaction [Resveratrol results in increased stability of FOXO1 protein] (PMID 25065674)
- [NOG protein co-treated with belinostat co-treated with the compound co-treated with 4-(5-benzo(1,3)dioxol-5-yl-4-pyridin-2-yl-1H-imidazol-2-yl)benzamide] results in increased expression of FOXO1 mRNA (PMID 27188386)
- [NOG protein co-treated with entinostat co-treated with the compound co-treated with 4-(5-benzo(1,3)dioxol-5-yl-4-pyridin-2-yl-1H-imidazol-2-yl)benzamide] results in increased expression of FOXO1 mRNA (PMID 27188386)
- [NOG protein co-treated with Panobinostat co-treated with the compound co-treated with 4-(5-benzo(1,3)dioxol-5-yl-4-pyridin-2-yl-1H-imidazol-2-yl)benzamide] results in increased expression of FOXO1 mRNA (PMID 27188386)
- [NOG protein co-treated with Phenylmercuric Acetate co-treated with the compound co-treated with 4-(5-benzo(1,3)dioxol-5-yl-4-pyridin-2-yl-1H-imidazol-2-yl)benzamide] results in increased expression of FOXO1 mRNA (PMID 27188386)
- [NOG protein co-treated with trichostatin A co-treated with the compound co-treated with 4-(5-benzo(1,3)dioxol-5-yl-4-pyridin-2-yl-1H-imidazol-2-yl)benzamide] results in increased expression of FOXO1 mRNA (PMID 27188386)
- [NOG protein co-treated with Valproic Acid co-treated with the compound co-treated with 4-(5-benzo(1,3)dioxol-5-yl-4-pyridin-2-yl-1H-imidazol-2-yl)benzamide] results in increased expression of FOXO1 mRNA (PMID 27188386)
- the compound inhibits the reaction [Penfluridol affects the localization of FOXO3A protein] (PMID 35530161)
- [NOG protein co-treated with Phenylmercuric Acetate co-treated with the compound co-treated with 4-(5-benzo(1,3)dioxol-5-yl-4-pyridin-2-yl-1H-imidazol-2-yl)benzamide] results in decreased expression of FOXO6 mRNA (PMID 27188386)
- [NOG protein co-treated with Phenylmercuric Acetate co-treated with the compound co-treated with 4-(5-benzo(1,3)dioxol-5-yl-4-pyridin-2-yl-1H-imidazol-2-yl)benzamide] results in increased expression of FOXP1 mRNA (PMID 27188386)
- [NOG protein co-treated with Phenylmercuric Acetate co-treated with the compound co-treated with 4-(5-benzo(1,3)dioxol-5-yl-4-pyridin-2-yl-1H-imidazol-2-yl)benzamide] results in increased expression of FOXP2 mRNA (PMID 27188386)
- [NOG protein co-treated with Valproic Acid co-treated with the compound co-treated with 4-(5-benzo(1,3)dioxol-5-yl-4-pyridin-2-yl-1H-imidazol-2-yl)benzamide] results in increased expression of FOXP2 mRNA (PMID 27188386)
- Acetylcysteine inhibits the reaction [the compound results in decreased expression of FOXP3 protein] (PMID 31900833)
- Chloroquine inhibits the reaction [the compound results in decreased expression of FOXP3 mRNA] (PMID 31900833)
- Chloroquine inhibits the reaction [the compound results in decreased expression of FOXP3 protein] (PMID 31900833)
- FOXP3 protein inhibits the reaction [the compound results in decreased expression of MCL1 protein] (PMID 31900833)
- PRKAA1 protein inhibits the reaction [the compound results in decreased expression of FOXP3 protein] (PMID 31900833)
- [NOG protein co-treated with Valproic Acid co-treated with the compound co-treated with 4-(5-benzo(1,3)dioxol-5-yl-4-pyridin-2-yl-1H-imidazol-2-yl)benzamide] results in increased expression of FOXQ1 mRNA (PMID 27188386)
- [NOG protein co-treated with entinostat co-treated with the compound co-treated with 4-(5-benzo(1,3)dioxol-5-yl-4-pyridin-2-yl-1H-imidazol-2-yl)benzamide] results in increased expression of FOXRED2 mRNA (PMID 27188386)
- [NOG protein co-treated with Valproic Acid co-treated with the compound co-treated with 4-(5-benzo(1,3)dioxol-5-yl-4-pyridin-2-yl-1H-imidazol-2-yl)benzamide] results in increased expression of FPGT mRNA (PMID 27188386)

Compound: dorsomorphin (MeSH C516138)
